MNXR200336: reaction in the MetaNetX namespace

Reaction: succinyl-CoA (MNXM1104774) + a [protein]-L-lysine (MNXM729235) = a [protein]-N6-succinyl-L-lysine (MNXM1563073) + H(+) (MNXM1) + CoA (MNXM727276)
Mass and charge balanced.
Compounds:
- succinyl-CoA (MNXM1104774; chebi:57292), C25H35N7O19P3S, charge -5, SMILES CC(C)(COP(=O)([O-])OP(=O)([O-])OC[C@H]1O[C@@H](N2C=NC3=C2N=CN=C3N)[C@H](O)[C@@H]1OP(=O)([O-])[O-])[C@@H](O)C(=O)NCCC(=O)NCCSC(=O)CCC(=O)[O-]
- a [protein]-L-lysine (MNXM729235; metacycM:Protein-L-lysine), C6H13N2O*2, charge 1, SMILES [*]N[C@@H](CCCC[NH3+])C([*])=O
- a [protein]-N6-succinyl-L-lysine (MNXM1563073; metacycM:Protein-N6-Succinyl-Lysine), C10H15N2O4*2, charge -1, SMILES [*]N[C@@H](CCCCNC(=O)CCC(=O)[O-])C([*])=O
- H(+) (MNXM1; mnx:PROTON), H, charge 1, SMILES [H+]
- CoA (MNXM727276; chebi:57287), C21H32N7O16P3S, charge -4, SMILES CC(C)(COP(=O)([O-])OP(=O)([O-])OC[C@H]1O[C@@H](N2C=NC3=C2N=CN=C3N)[C@H](O)[C@@H]1OP(=O)([O-])[O-])[C@@H](O)C(=O)NCCC(=O)NCCS
EC numbers: 2.3.1.M110

The same reaction in each source database:
- MetaCyc RXN-23859: succinyl-CoA + a [protein]-L-lysine => a [protein]-N6-succinyl-L-lysine + coenzyme A + H+
